EC 1.14.14.106: taxane 13alpha-hydroxylase (BRENDA)
KEGG pathways: Biosynthesis of secondary metabolites; Diterpenoid biosynthesis
MetaCyc pathways: taxol biosynthesis
BRENDA pathways: taxol biosynthesis

Protein:
- Taxus cuspidata, Taxus sp. [Jennewein 2005, DeJong 2006]
- yew; Taxus cuspidata [Wheeler 2001]
- T13aOH (Q8W4T9); Taxus cuspidata [Jennewein 2001]

Natural substrates and products:
- taxa-4(20),11(12)-dien-5alpha-yl acetate + [reduced NADPH-hemoprotein reductase] + O2 -> taxa-4(20),11(12)-dien-5alpha-yl-acetyl-13alpha-ol + [oxidized NADPH-hemoprotein reductase] + H2O (step in taxol biosynthesis, metabolite analysis and pathway overview); Taxus sp. [DeJong 2006]
- taxadien-5alpha-yl acetate + [reduced NADPH-hemoprotein reductase] + O2 -> taxa-4(20),11(12)-dien-5alpha-yl-acetyl-13alpha-ol + [oxidized NADPH-hemoprotein reductase] + H2O (the enzyme is involved in the taxol biosynthetic pathway, overview); Taxus cuspidata [Jennewein 2005]

Substrates and products:
- taxa-4(20),11(12)-dien-5alpha-yl acetate + [reduced NADPH-hemoprotein reductase] + O2 -> taxa-4(20),11(12)-dien-5alpha-yl-acetyl-13alpha-ol + [oxidized NADPH-hemoprotein reductase] + H2O (product: product identification and quantification by HPLC and GC-MS); Taxus sp. [DeJong 2006]
- taxa-4(20),11-dien-5alpha-ol + [reduced NADPH-hemoprotein reductase] + O2 -> taxa-4(20),11-dien-5alpha,13alpha-diol + [oxidized NADPH-hemoprotein reductase] + H2O; Taxus cuspidata [Wheeler 2001, Jennewein 2001]
- taxa-4(20),11-dien-5alpha-yl-acetate + [reduced NADPH-hemoprotein reductase] + O2 -> taxa-4(20),11-dien-5alpha,13alpha-diol-5-acetate + [oxidized NADPH-hemoprotein reductase] + H2O; Taxus cuspidata [Wheeler 2001]
- taxa-4(20),11-dien-5alpha-yl-acetate + [reduced NADPH-hemoprotein reductase] + O2 -> taxa-4(20),11-dien-5alpha,13alpha-diol-5-acetate + [oxidized NADPH-hemoprotein reductase] + H2O (6% of activity with taxa-4(20),11-dien-5alpha-ol); Taxus cuspidata [Jennewein 2001]
- taxadien-5alpha-yl acetate + [reduced NADPH-hemoprotein reductase] + O2 -> taxa-4(20),11-dien-5alpha-yl-acetyl-13alpha-ol + [oxidized NADPH-hemoprotein reductase] + H2O; Taxus cuspidata [Jennewein 2005]

Cofactors:
- cytochrome P-450; Taxus cuspidata, Taxus sp. [Jennewein 2005, DeJong 2006]

Metals and ions:
- Fe2+ (heme iron); Taxus cuspidata [Jennewein 2005]

KM:
- 0.014 mM for taxa-4(20),11-dien-5alpha-ol; Taxus cuspidata [Wheeler 2001, Jennewein 2001]
- 0.024 mM for taxa-4(20),11-dien-5alpha-yl-acetate; Taxus cuspidata [Wheeler 2001, Jennewein 2001]

Localisation:
- endoplasmic reticulum; Taxus cuspidata [Jennewein 2005]
- microsome; Taxus cuspidata [Wheeler 2001, Jennewein 2005]

Source tissue:
- cell culture; Taxus cuspidata [Wheeler 2001, Jennewein 2001]

pH optimum:
- 7.2; Taxus cuspidata [Wheeler 2001]
- 7.5; Taxus cuspidata [Jennewein 2001]
- 7.5 (assay at); Taxus sp. [DeJong 2006]
- 7.7 (assay at); Taxus cuspidata [Jennewein 2005]

pH range:
- 6.2-8.2 (half-maximal activity at pH 6.2 and pH 8.2); Taxus cuspidata [Wheeler 2001]

Temperature optimum:
- 31 °C (assay at); Taxus sp. [DeJong 2006]

Cloning:
- expression of the VSVG-tagged enzyme in Saccharomyces cerevisiae YPH499 cells, expression of the enzymes from and reconstruction of the taxol biosynthesis pathway 5 early steps by expression of the participating enzymes in yeast, overview; Taxus sp. [DeJong 2006]
- functional co-expression with taxoid 10beta-hydroxylase in Saccharomyces cerevisiae strain YPH499, subcloning in Escherichia coli; Taxus cuspidata [Jennewein 2005]
- heterologous expression in Sf9 insect cells; Taxus cuspidata [Jennewein 2001]

Purification:
- recombinant VSVG-tagged enzyme from Saccharomyces cerevisiae YPH499 cells; Taxus sp. [DeJong 2006]

Names used:
- cytochrome P450 taxoid 13alpha-hydroxylase; Taxus cuspidata [Jennewein 2005]
- taxoid 13alpha-hydroxylase; Taxus cuspidata, Taxus sp. [Jennewein 2005, DeJong 2006]
- THY13a; Taxus sp. [DeJong 2006]

References:
[Wheeler 2001] Wheeler, A.L.; Long, R.M.; Ketchum, R.E.B.; Rithner, C.D.; Williams, R.M.; Croteau, R. Taxol biosynthesis: differential transformations of taxadien-5alpha-ol and its acetate ester by cytochrome P450 hydroxylases from Taxus suspension cells (2001), Arch. Biochem. Biophys., 390, 265-278.
[Jennewein 2001] Jennewein, S.; Rithner, C.D.; Williams, R.M.; Croteau, R.B. Taxol biosynthesis: taxane 13alpha-hydroxylase is a cytochrome P450-dependent monooxygenase (2001), Proc. Natl. Acad. Sci. USA, 98, 13595-13600.
[Jennewein 2005] Jennewein, S.; Park, H.; DeJong, J.M.; Long, R.M.; Bollon, A.P.; Croteau, R.B. Coexpression in yeast of Taxus cytochrome P450 reductase with cytochrome P450 oxygenases involved in taxol biosynthesis (2005), Biotechnol. Bioeng., 89, 588-598.
[DeJong 2006] DeJong, J.H.; Liu, Y.; Bollon, A.P.; Long, R.M.; Jennewein, S.; Williams, D.; Croteau, R.B. Genetic engineering of taxol biosynthetic genes in Saccharomyces cerevisiae (2006), Biotechnol. Bioeng., 93, 212-224.